SynGO synapse annotation of Bsn
Organism: Rattus norvegicus
Type: Gene Ontology causal activity model
Rationale: Using immunofluorescence and immuno electron microscopy it is shown that Bassoon is present at the presynaptic active zone. As controls for the immuno electron microscopy, stainings without primary antibody were performed. Hallerman et.al. 2014 provides an knockout control for the antibody. This antibody (sap7f) is a widely used marker for the active zone.. Experimental description: 30-d-old male rats were used for immunohistochemical studies. Tissue preparation for electron microscopic analysis was done as described by Richter et al. (1996).

Annotated activities:
1. activity of Bsn [confocal microscopy, electron microscopy, immunodetection assay: PMID 9679147]
   occurs in: presynaptic active zone cytoplasmic component (part of hippocampal formation) [PMID 9679147]

Gene products: Bsn